Organism: Arabidopsis thaliana

Receptors in cell-cell communication lists:
- BAM1 (Leucine-rich repeat receptor-like serine/threonine-protein kinase BAM1): listed by PlantPhoneDB; from literature

Ligand: CLE5
Protein name: CLAVATA3/ESR (CLE)-related protein 5